Organism: Rattus norvegicus (Rat)

Sub-pathway: GMP from 3',5'-cyclic GMP
Step 1 of 1: cAMP and cAMP-inhibited cGMP 3',5'-cyclic phosphodiesterase 10A, gene Pde10a, UniProt Q9QYJ6, EC 3.1.4.17
  a nucleoside 3',5'-cyclic phosphate + H2O = a nucleoside 5'-phosphate + H(+) [RHEA:14653] PMID:10583409, PMID:14752115
  3',5'-cyclic AMP + H2O = AMP + H(+) [RHEA:25277] PMID:10583409
  3',5'-cyclic GMP + H2O = GMP + H(+) [RHEA:16957] PMID:10583409, PMID:14752115
  Cofactors: a divalent metal cation
  Regulation: Inhibited by dipyridamole and moderately by IBMX, zaprinast and rolipram.
  Location: Cytoplasm, cytosol
  Function: Plays a role in signal transduction by regulating the intracellular concentration of cyclic nucleotides. Can hydrolyze both cAMP and cGMP, but has higher affinity for cAMP and is more efficient with cAMP as substrate.
  Evidence for the pathway: experimental (PMID:10583409, PMID:14752115)
Step 1 of 1: cGMP-specific 3',5'-cyclic phosphodiesterase, gene Pde5a, UniProt O54735, EC 3.1.4.35
  3',5'-cyclic GMP + H2O => GMP + H(+) [RHEA:16957]
  Cofactors: Zn(2+), Mg(2+)
Step 1 of 1: High affinity cGMP-specific 3',5'-cyclic phosphodiesterase 9A, gene Pde9a, UniProt Q8QZV1, EC 3.1.4.35
  3',5'-cyclic GMP + H2O = GMP + H(+) [RHEA:16957]
  Cofactors: Zn(2+), Mg(2+)
  Regulation: Specifically inhibited by BAY-73-6691 (1-(2-chlorophenyl)-6-((2R)-3,3,3- trifluoro-2-methylpropyl)-1,5-dihydro-4H-pyrazolo(3,4-d)pyrimidine-4-one) (PubMed:18674549). Specifically inhibited by PF-04447943 (6-[(3S,4S)-4-methyl-1-(pyrimidin-2-ylmethyl)pyrrolidin-3-yl]-1-(tetrahydro-2H-pyran-4-yl)-1,5-dihydro-4H-pyrazolo[3,4-d]pyrimidin-4-one) (PubMed:22070409).
  Location: Cell projection, ruffle membrane. Cytoplasm, perinuclear region. Golgi apparatus. Endoplasmic reticulum. Cell membrane, sarcolemma
  Function: Specifically hydrolyzes the second messenger cGMP, which is a key regulator of many important physiological processes. Highly specific: compared to other members of the cyclic nucleotide phosphodiesterase family, has the highest affinity and selectivity for cGMP. Specifically regulates natriuretic-peptide-dependent cGMP signaling in heart, acting as a regulator of cardiac hypertrophy in myocytes and muscle. Does not regulate nitric oxide-dependent cGMP in heart. Additional experiments are required to confirm whether its ability to hydrolyze natriuretic-peptide-dependent cGMP is specific to heart or is a general feature of the protein (By similarity). In brain, involved in cognitive function, such as learning and long-term memory (PubMed:18674549, PubMed:22070409, PubMed:22328573).

Pathway: 3',5'-cyclic GMP degradation (purine metabolism) in Rattus norvegicus (Rat).
